RutR regulon
Brucella melitensis 16M, RegPrecise 3

Biological process: Pyrimidine utilization
Effector: Uracil
Regulator family: TetR
Regulator locus tag: BMEI1642, BMEI1641
Regulog: RutR - Rhizobiales
Regulator type: Transcription factor
Regulation mode: repressor
Size: 6 genes in 3 operons
Method: comparative genomics reconstruction; positions are relative to the first gene's start codon

Regulated operons:
Operon pydX-pydA
  Site: AATTGACCGGATGATAAAAA at -158 (score 5.5)
  pydX (BMEI1638): Pyridine nucleotide-disulphide oxidoreductase associated with reductive pyrimidine catabolism
  pydA (BMEI1639): Dihydropyrimidine dehydrogenase [NADP+] (EC 1.3.1.2)
Operon rutR-rutR
  Site: ACTTGACTAGTTGGTCAAAA at -90 (score 5.3)
  rutR (BMEI1642): Transcriptional regulator RutR of pyrimidine catabolism, TetR family
  rutR (BMEI1641): Transcriptional regulator RutR of pyrimidine catabolism, TetR family
Operon pydC-pydB
  Site: TTTTGACCAACTAGTCAAGT at -148 (score 5.1)
  pydC (BMEI1643): Beta-ureidopropionase (EC 3.5.1.6)
  pydB (BMEI1644): Dihydropyrimidinase (EC 3.5.2.2)
